# The pH low insertion peptide (pHLIP) Family (TC 2.B.45)

Transporter Classification Database family. Class 2: Electrochemical Potential-driven Transporters; subclass 2.B: Nonribosomally synthesized porters.

The pH low insertion peptide (pHLIP) Family The applications of the pH low insertion peptide (pHLIP) in cancer diagnosis and cross-membrane cargo delivery have been reported. With its origin as the transmembrane (TM) helix C of bacteriorhodopsin, pHLIP is also an important model for understanding how pH can affect the folding and topogenesis of a TM alpha-helix. Protonations of multiple D/E residues transform pHLIP from an unstructured coil at the membrane surface (known as state II, at pH >/= 7) to a TM alpha-helix (state III, pH) has been described (Otieno et al. 2018).